HK1: innate immunity interactions
Curated in InnateDB. Organism: Homo sapiens.

APP interacts with HK1 (physical association). protein array, PMID 21832049
EGR1 interacts with HK1 (physical association; HK1 dna). chromatin immunoprecipitation assay, prostate cancer cell line, PMID 19032775